INHIBITOR OF APOPTOSIS PROTEINS AS INTRACELLULAR SIGNALING INTERMEDIATES
INHIBITOR OF APOPTOSIS PROTEINS AS INTRACELLULAR SIGNALING INTERMEDIATES. Andrew J. Kocab, et al. FEBS J. ;283(2):221-231. PMC4767650, F2

The intrinsic cell death pathway is initiated by an intracellular death signal. This signal results in the oligomerization and translocation of Bax and Bak into the outer membrane of the mitochondria. This triggers mitochondrial outer membrane permeabilization (MOMP) and the release of cytochrome c and IAP binding proteins. Cytochrome c forms the apoptosome with Apaf-1 and pro-caspase-9, which results in cell death. The IAP binding proteins, such as Smac, bind to XIAP and antagonize the caspase-binding function of XIAP. The extrinsic cell death pathway is receptor-mediated and results in the formation of the death inducing signaling complex (DISC). In certain cells, the DISC can directly activate downstream caspases, leading to cell death. However, in most cells, the DISC, through its caspase-8 component, cleaves Bid to form tBid, leading to Bax/Bak oligomerization, MOMP, apoptosome formation, and subsequent cell death.

Possible Homo sapiens genes, matched automatically to the figure's text: BAX, BID, XIAP
